MNXR157216: Exchange of ValLeuPhe

Reaction: Valyl-Leucyl-Phenylalanine (MNXM744975) [side 1] = Valyl-Leucyl-Phenylalanine (MNXM744975) [side 2]
Mass and charge balanced. Transport between compartments.

The same reaction in each source database:
- BiGG EX_valleuphe_e (Exchange of ValLeuPhe): Valyl-Leucyl-Phenylalanine [model boundary] = Valyl-Leucyl-Phenylalanine [extracellular]
